Pathway figure: Mutations in APC protein mimic the effects of Wnt signaling pathway
Paper: Rare Germline Variants in the Adenomatous Polyposis Coli Gene Associated with Dental and Osseous Anomalies. Gergely Büki, et al. Int J Mol Sci. 2024 Aug;25(15). PMC11312143, F2
Possible Homo sapiens genes, matched automatically to the figure's text: APC, PROC, RPSA, LRP1, PTPRA, MVP, FZD1, FZD10, FZD2, FZD3, FZD4, FZD5, FZD6, FZD7, FZD8, FZD9, AXIN1, AXIN2, CTNNB1, GSK3A, GSK3B, CSNK1A1, CTSE, HNF4A, WNT1, WNT2, WNT2B, WNT3, WNT3A, WNT4, WNT6, WNT7A, WNT7B, WNT8A, WNT8B, WNT9A, WNT9B, WNT10A, WNT10B, WNT11, WNT16, WNT5A, WNT5B

Caption: Mutations in APC protein mimic the effects of Wnt signaling pathway. The normal APC protein inactivates the transcriptional role of β-catenin through phosphorylation leading to ubiquitinylation and degradation (left), whereas mutated APC protein allows β-catenin to enter the nucleus (middle), similar to the result of an active Wnt signal transduction pathway (right). The figure was adapted from “Wnt Signaling Pathway Activation and Inhibition”, by BioRender.com (accessed on 29 March 2024). Retrieved from https://app.biorender.com/biorender-templates
